Organism: Escherichia coli K-12 MG1655
Location: Cell inner membrane; Multi-pass membrane protein
General function: Involved in transporter activity
Specific function: Specific, proton motive force-dependent high-affinity transporter for xanthine

## Metabolites
Hydrogen ion; Xanthine

## Gene Ontology
Component: cell part; membrane
Function: transporter activity
Process: establishment of localization; transmembrane transport; transport

## References
PMID 9278503, PMID 15919996, PMID 16738553, PMID 16096267, PMID 19581302, PMID 18359771

Protein: Xanthine permease XanQ (xanQ, b2882, UniProt P67444)